Pathway figure: Novel Pathway of Flavonoids Protecting against Inflammatory Bowel Disease: Modulating Enteroendocrine System
Paper: A Novel Pathway of Flavonoids Protecting against Inflammatory Bowel Disease: Modulating Enteroendocrine System. Mingrui Li, et al. Metabolites. 2022 Jan;12(1):31. PMC8777795, F3
Automatic matches of the figure's words to Homo sapiens gene names (unchecked): DPP4, IGF1, CCK
Automatic matches of the figure's words to Mus musculus gene names (unchecked): Lce1l, Loca1, Cck

Caption: (A) Flavonoids regulate IBD by the DPP-4/GLPs pathway: (1) protecting the intestinal barrier, (2) modulating Treg and intraepithelial lymphocytes (IELs) by managing their differentiation and functions and (3) adjusting the function of macrophages and dendritic cells. (B) Flavonoids regulate IBD by the ghrelin pathway: (1) increased food intake, (2) increase in growth hormone activity, (3) cardiovascular effects, (4) increased motility and (5) decreased local and systemic inflammation. (C) Flavonoids regulate IBD by the cholecystokinin (CCK) pathway: (1) decreasing the mucosal production of proinflammatory cytokines and protecting the intestinal barrier, (2) attenuating leukocyte migration and inhibiting dendritic cells (DCs) activation and (3) regulating T cells and B cells.
